CDH18-AS1 (Homo sapiens): relations recorded in Comparative Toxicogenomics Database

CDH18-AS1 is affected by aflatoxin B1 [PMID 30157460].